Hexachlorocyclohexane
Hexaplex trunculus, Comparative Toxicogenomics Database, MeSH D001556

Hexachlorocyclohexane results in decreased activity of protein:
- ACHE (PMID 16257038)

Hexachlorocyclohexane results in increased activity of protein:
- CAT (PMID 16257038)
